Reaction: oxidized [electron-transfer flavoprotein] (MNXM1090203) + a long-chain 2,3-saturated fatty acyl-CoA (MNXM147014) = reduced [electron-transfer flavoprotein] (MNXM1090204) + a long-chain (2E)-enoyl-CoA (MNXM147013)
Not balanced or not checked.

The same reaction in each source database:
- Rhea: a long-chain 2,3-saturated fatty acyl-CoA + oxidized [electron-transfer flavoprotein] + H(+) = a long-chain (2E)-enoyl-CoA + reduced [electron-transfer flavoprotein]

Names: long-chain-acyl-CoA dehydrogenase
EC numbers: 1.3.8.8 (long-chain-acyl-CoA dehydrogenase)
Source identifiers: Rhea 17721
MetaNetX MNXR165899
